MNXR206198: reaction in the MetaNetX namespace

Reaction: phosphatidylinositol 4,5-bisphosphate [side 1] = phosphatidylinositol 4,5-bisphosphate [side 2]
Mass and charge balanced. Transport between compartments.
Compounds:
- phosphatidylinositol 4,5-bisphosphate (MNXM1560694; vmhM:pail45p_hs), C44H74O19P3, charge -5, SMILES CCCCC/C=C/C/C=C/C/C=C/C/C=C/CCC(=O)O[C@H](COC(=O)CCCCCCCCCCCCCCC)COP(=O)([O-])O[C@H]1[C@H](O)[C@@H](O)[C@H](OP(=O)([O-])[O-])[C@@H](OP(=O)([O-])[O-])[C@@H]1O

The same reaction in each source database:
- VMH PAIL45P_HStn: phosphatidylinositol 4,5-bisphosphate [cytosol] => phosphatidylinositol 4,5-bisphosphate [nucleus]
